MCI 154
Canis lupus familiaris, Comparative Toxicogenomics Database, MeSH C052228

Effects on cell and tissue processes:
- MCI 154 results in decreased regulation of blood pressure, in Blood Vessels (PMID 2108868)
- MCI 154 results in increased regulation of heart rate, in Heart (PMID 2108868)
- MCI 154 results in increased vasodilation, in Veins (PMID 2108868)
